OR8H1: innate immunity interactions
Curated in InnateDB. Organism: Homo sapiens.

- OR8H1 interacts with BCL6 (physical association; OR8H1 dna). chromatin immunoprecipitation assay, germinal center B cell, tonsil, PMID 19965633